Reaction: O2 + (S)-Mandelate <-> H2O2 + alpha-Oxo-benzeneacetic acid (SABIO-RK)

Rattus norvegicus: (S)-2-hydroxy-acid oxidase (EC 1.1.3.15), Hao2 (Q07523). Source: Rat kidney L-2-hydroxyacid oxidase. Structural and mechanistic comparison with flavocytochrome b2 from baker's yeast (PMID 3061453).
  - (S)-Mandelate + O2 => H2O2 + alpha-Oxo-benzeneacetic acid; tissue kidney; pH 7, 30 °C; Vmax 0.00035 ± 3.333e-05 katal g^-1, Km((S)-Mandelate) 0.0008 ± 0.0001 M
  - O2 + (S)-Mandelate => alpha-Oxo-benzeneacetic acid + H2O2; tissue kidney; pH 7.5, 30 °C; Km((S)-Mandelate) 0.0004 ± 2e-05 M, Vmax 0.00065 ± 3.333e-05 katal g^-1